Regulated entity: EPN1
Type: protein
Organism: Homo sapiens
Identifier: Q9Y6I3
Protein name: Epsin-1

Curated causal relations that act on it:
1. AP-2 complex (complex: AP2A2, AP2S1, AP2B1, AP2M1) up-regulates the activity of EPN1 by binding.
  Evidence (PMID 15496985; Rattus norvegicus, brain): Some of the more minor interactors are very strongly enriched (AAK, auxilin, Dab2, eps15, epsin1 and synaptojanin170). All these enriched proteins have multiple copies of short alpha‐appendage interaction motifs
2. CDK1 (Cyclin-dependent kinase 1) down-regulates the activity of EPN1 by phosphorylation at Ser382 (FSDPWGGsPAKPSTN).
  Evidence (PMID 10764745; Cricetulus griseus, CHO cell): Phosphorylation of POB1 and Epsin by p34cdc2 kinase. Their phosphorylation sites (Ser411 of POB1 and Ser357 of Epsin) were determined. Phosphorylated Epsin and EpsinS357D formed a complex with α-adaptin less efficiently than wild type Epsin.